Automatic matches of the figure's words to Homo sapiens gene names (unchecked): MTG1, C2, ITPR1, ITPR3, IMPA1, BRAP, ATP8A2, PANX1

Caption: Application of umami peptides and their possible perceptual mechanism. (A) Wide application of umami peptides. (B) Perceptual distribution of five tastes on tongue surface. (C) Intracellular signaling pathway of umami perception. (D) Molecular recognition of umami dipeptides and their receptors
Paper: Molecular Recognition and Modification Strategies of Umami Dipeptides with T1R1/T1R3 Receptors. Kaixuan Hu, et al. Molecules. 2025 Jul;30(13). PMC12251166, F1
Pathway figure: Application of umami peptides and their possible perceptual mechanism
